Xylitol
Salmo salar, Comparative Toxicogenomics Database, MeSH D014993

Effects on cell and tissue processes:
- [Dichlorodiphenyl Dichloroethylene affects cellular carbohydrate metabolic process] which results in decreased abundance of Xylitol, in Hepatocytes, Cells, Cultured (PMID 29148584)
